5-Guanidino-3-methyl-2-oxopentanoate (cpd21467) in ModelSEED biochemistry

formula C7H13N3O3, charge 0, mass 187.0; SMILES CC(CC[NH+]=C(N)N)C(=O)C(=O)[O-]; InChIKey HLXRGRMMMNFZHD-UHFFFAOYSA-N

Synonyms: 5-Carbamimidamido-3-methyl-2-oxopentanoate; 5-carbamimidamido-3-methyl-2-oxopentanoic acid zwitterion; 5-guanidino-3-methyl-2-oxo-pentanoate; 5-{[amino(iminio)methyl]amino}-3-methyl-2-oxopentanoate

KEGG C20234; MetaCyc CPD-12430; ChEBI 64263

Formed in:
- S-Adenosyl-L-methionine + 2-Oxo-5-guanidinopentanoate <=> S-Adenosyl-homocysteine + H+ + 5-Guanidino-3-methyl-2-oxopentanoate (rxn16779, EC 2.1.1.243)
Consumed in:
- H+ + 5-Guanidino-3-methyl-2-oxopentanoate + Aminated-Amine-Donors <=> 3-methylarginine + Deaminated-Amine-Donors (rxn21841, EC 2.6.1.-)
- L-Aspartate + 5-Guanidino-3-methyl-2-oxopentanoate <=> Oxaloacetate + 3-methylarginine (rxn48311)